Organism: Homo sapiens (Human)

Member: Methanethiol oxidase, gene SELENBP1, UniProt Q13228, EC 1.8.3.4
  methanethiol + O2 + H2O = hydrogen sulfide + formaldehyde + H2O2 + H(+) [RHEA:11812] PMID:29255262
  Location: Nucleus. Cytoplasm, cytosol. Membrane; Peripheral membrane protein
  Function: Catalyzes the oxidation of methanethiol, an organosulfur compound known to be produced in substantial amounts by gut bacteria (PubMed:29255262). Selenium-binding protein which may be involved in the sensing of reactive xenobiotics in the cytoplasm. May be involved in intra-Golgi protein transport (By similarity).
  Evidence for the pathway: experimental (PMID:29255262)

Pathway: Organosulfur degradation in Homo sapiens (Human).
